Organism: Ralstonia nicotianae (strain ATCC BAA-1114 / GMI1000) (Ralstonia solanacearum)

Sub-pathway: 5-amino-1-(5-phospho-D-ribosyl)imidazole from N(2)-formyl-N(1)-(5-phospho-D-ribosyl)glycinamide
Step 1 of 2: Phosphoribosylformylglycinamidine synthase, gene purL (RSc1722), UniProt Q8XYN6, EC 6.3.5.3
  N(2)-formyl-N(1)-(5-phospho-beta-D-ribosyl)glycinamide + L-glutamine + ATP + H2O = 2-formamido-N(1)-(5-O-phospho-beta-D-ribosyl)acetamidine + L-glutamate + ADP + phosphate + H(+) [RHEA:17129]
  Location: Cytoplasm
  Function: Phosphoribosylformylglycinamidine synthase involved in the purines biosynthetic pathway. Catalyzes the ATP-dependent conversion of formylglycinamide ribonucleotide (FGAR) and glutamine to yield formylglycinamidine ribonucleotide (FGAM) and glutamate.
  Evidence for the pathway: by sequence model
Step 2 of 2: Phosphoribosylformylglycinamidine cyclo-ligase, gene purM (RSc2623), UniProt Q8XW52, EC 6.3.3.1
  2-formamido-N(1)-(5-O-phospho-beta-D-ribosyl)acetamidine + ATP = 5-amino-1-(5-phospho-beta-D-ribosyl)imidazole + ADP + phosphate + H(+) [RHEA:23032]
  Location: Cytoplasm
  Evidence for the pathway: by sequence model

Sub-pathway: 5-amino-1-(5-phospho-D-ribosyl)imidazole-4-carboxamide from 5-amino-1-(5-phospho-D-ribosyl)imidazole-4-carboxylate
Step 1 of 2: Phosphoribosylaminoimidazole-succinocarboxamide synthase, gene purC (RSc0574), UniProt Q8Y1W3, EC 6.3.2.6
  5-amino-1-(5-phospho-D-ribosyl)imidazole-4-carboxylate + L-aspartate + ATP = (2S)-2-[5-amino-1-(5-phospho-beta-D-ribosyl)imidazole-4-carboxamido]succinate + ADP + phosphate + 2 H(+) [RHEA:22628]
  Evidence for the pathway: by sequence model

Sub-pathway: 5-formamido-1-(5-phospho-D-ribosyl)imidazole-4-carboxamide from 5-amino-1-(5-phospho-D-ribosyl)imidazole-4-carboxamide (10-formyl THF route)
Step 1 of 1: Bifunctional purine biosynthesis protein PurH, gene purH (RSc0504), UniProt Q8Y232, EC 2.1.2.3, 3.5.4.10
  (6R)-10-formyltetrahydrofolate + 5-amino-1-(5-phospho-beta-D-ribosyl)imidazole-4-carboxamide = 5-formamido-1-(5-phospho-D-ribosyl)imidazole-4-carboxamide + (6S)-5,6,7,8-tetrahydrofolate [RHEA:22192]
  IMP + H2O = 5-formamido-1-(5-phospho-D-ribosyl)imidazole-4-carboxamide [RHEA:18445]
  Evidence for the pathway: by sequence model

Sub-pathway: IMP from 5-formamido-1-(5-phospho-D-ribosyl)imidazole-4-carboxamide
Step 1 of 1: Bifunctional purine biosynthesis protein PurH, gene purH (RSc0504), UniProt Q8Y232, EC 2.1.2.3, 3.5.4.10
  (6R)-10-formyltetrahydrofolate + 5-amino-1-(5-phospho-beta-D-ribosyl)imidazole-4-carboxamide = 5-formamido-1-(5-phospho-D-ribosyl)imidazole-4-carboxamide + (6S)-5,6,7,8-tetrahydrofolate [RHEA:22192]
  IMP + H2O = 5-formamido-1-(5-phospho-D-ribosyl)imidazole-4-carboxamide [RHEA:18445]
  Evidence for the pathway: by sequence model

Sub-pathway: N(1)-(5-phospho-D-ribosyl)glycinamide from 5-phospho-alpha-D-ribose 1-diphosphate
Step 2 of 2: Phosphoribosylamine--glycine ligase, gene purD (RSc2191), UniProt Q8XXC4, EC 6.3.4.13
  5-phospho-beta-D-ribosylamine + glycine + ATP = N(1)-(5-phospho-beta-D-ribosyl)glycinamide + ADP + phosphate + H(+) [RHEA:17453]
  Cofactors: Mg(2+), Mn(2+)
  Evidence for the pathway: by sequence model

Pathway: IMP biosynthesis via de novo pathway (purine metabolism) in Ralstonia nicotianae (strain ATCC BAA-1114 / GMI1000) (Ralstonia solanacearum).
